A drug

Properties
Formula: C49H68N18O9S2
Exact mass: 1116.4858
Mol weight: 1117.31

Efficacy
Antiobesity, Melanocortin receptor 4 agonist

Targets
MC4R

Pathways of the targets
Neuroactive ligand-receptor interaction (hsa04080)

The drug described above: Setmelanotide (USAN/INN)
KEGG drug D11927
Also called: Imcivree (TN)

Classification
Anatomical Therapeutic Chemical (ATC) classification > A ALIMENTARY TRACT AND METABOLISM > A08 ANTIOBESITY PREPARATIONS, EXCL. DIET PRODUCTS > A08A ANTIOBESITY PREPARATIONS, EXCL. DIET PRODUCTS > A08AA Centrally acting antiobesity products > A08AA12 Setmelanotide
Target-based classification of drugs > G Protein-coupled receptors > Rhodopsin family > Melanocortin > MC4R
New drug approvals in Europe [br08329.html] > European public assessment reports (EPAR) authorised medicine
New drug approvals in the USA, Europe and Japan [br08328.html] > Approval dates by FDA, EMA and PMDA

Comment
Treatment of obesity
ATC code: A08AA12
Chemical structure group: DG03132
Product (DG03132): D11928<US>

Cross-references
CAS: 920014-72-8
PubChem: 497620340
